Brca2 (MGI:MGI:109337)
Organism: Mus musculus
Type: Gene Ontology causal activity model

Annotated activities:
- Brca2 acts causally upstream of or within response to gamma radiation [PMID 9699678]
- Brca2 acts causally upstream of or within regulation of cytokinesis [PMID 15375219]
- Brca2 acts causally upstream of or within hemopoiesis [PMID 16859999]
- Brca2 acts causally upstream of or within inner cell mass cell proliferation [PMID 9171369]
- Brca2 acts causally upstream of or within brain development [PMID 17476307]
- Brca2 acts causally upstream of or within chromosome organization [PMID 16859999]
- Brca2 acts causally upstream of or within cell population proliferation (acts on population of embryonic stem cell) [PMID 9660919]
- Brca2 acts causally upstream of or within intrinsic apoptotic signaling pathway in response to DNA damage [PMID 17476307]
- Brca2 acts causally upstream of or within female gonad development [PMID 9398843]
- Brca2 acts causally upstream of or within DNA damage response, signal transduction by p53 class mediator [PMID 8738145]
- Brca2 acts causally upstream of or within response to gamma radiation (occurs in inner cell mass) [PMID 9126738]
- Brca2 acts causally upstream of or within positive regulation of mitotic cell cycle [PMID 9660919]
- Brca2 acts causally upstream of or within cellular senescence [PMID 9699678]
- Brca2 acts causally upstream of or within intrinsic apoptotic signaling pathway in response to DNA damage by p53 class mediator [PMID 17476307]
- Brca2 acts causally upstream of or within male meiosis I (occurs in spermatocyte; occurs in testis) [PMID 14660434]
- Brca2 acts causally upstream of or within chordate embryonic development [PMID 9171368]
- Brca2 acts causally upstream of or within oocyte maturation [PMID 14660434]
- Brca2 acts causally upstream of or within cell population proliferation (acts on population of neural stem cell) [PMID 17476307]
- Brca2 acts causally upstream of or within spermatogenesis [PMID 9398843]
- Brca2 acts causally upstream of or within double-strand break repair via homologous recombination [PMID 15485900]
- Brca2 acts causally upstream of or within response to UV-C [PMID 9660919]
- Brca2 acts causally upstream of or within cell population proliferation (acts on population of hematopoietic stem cell) [PMID 16859999]
- Brca2 acts causally upstream of or within response to X-ray [PMID 16859999]
- Brca2 acts causally upstream of or within replication fork processing (occurs in fibroblast) [PMID 14681210]
- Brca2 acts causally upstream of or within intrinsic apoptotic signaling pathway in response to DNA damage by p53 class mediator (occurs in small intestine) [PMID 15735671]
- Brca2 acts causally upstream of or within cell population proliferation [PMID 9171368]
- Brca2 acts causally upstream of or within double-strand break repair [PMID 17476307]
- Brca2 has protein binding; input Sem1 [PMID 12228710]
- Brca2 has protein binding [PMID 9774970]
- Brca2 has protein binding; input Rad51 [PMID 11477095]
Other statements:
- Brca2 (located in cytoplasm) [PMID 11172592]
- Brca2 (located in lateral element) [PMID 9774970]
- Brca2 (located in nucleus) [PMID 11172592]
- Brca2 (part of protein-containing complex) [PMID 16951165]